acetylcholine(out) + 2 H(+)(in) = acetylcholine(in) + 2 H(+)(out)
Rhea reaction RHEA:72891

Left side:
- acetylcholine (outside): CHEBI:15355; formula C7H16NO2, charge 1; SMILES CC(=O)OCC[N+](C)(C)C
- 2 x H(+) [hydron] (inside): CHEBI:15378; formula H, charge 1; SMILES [H+]
Right side:
- acetylcholine (inside): CHEBI:15355; formula C7H16NO2, charge 1; SMILES CC(=O)OCC[N+](C)(C)C
- 2 x H(+) [hydron] (outside): CHEBI:15378; formula H, charge 1; SMILES [H+]
Reaction SMILES (left to right): CC(=O)OCC[N+](C)(C)C.[H+].[H+]>>CC(=O)OCC[N+](C)(C)C.[H+].[H+]
Status: approved, transport across a membrane, chemically balanced.

Enzymes curated in Swiss-Prot (4 proteins, 4 organisms):
- Homo sapiens (Human): SLC18A3, Vesicular acetylcholine transporter (Q16572; physiological direction left-to-right; experimental; PMID:20225888, PMID:25355561, PMID:8910293)
- Rattus norvegicus (Rat): Slc18a3, Vesicular acetylcholine transporter (Q62666; physiological direction left-to-right; experimental; PMID:15485505, PMID:8071310)
- Macaca fuscata fuscata (Japanese macaque): SLC18A3, Vesicular acetylcholine transporter (Q28487; physiological direction left-to-right; by similarity)
- Mus musculus (Mouse): Slc18a3, Vesicular acetylcholine transporter (O35304; physiological direction left-to-right; by similarity)

Literature: PMID:15485505, PMID:9748347, PMID:8071310, PMID:8910293, PMID:25355561
